MNXR156770: Exchange of GlnLysLys

Reaction: Gln-Lys-Lys (MNXM744708) [side 1] = Gln-Lys-Lys (MNXM744708) [side 2]
Mass and charge balanced. Transport between compartments.
Compounds:
- Gln-Lys-Lys (MNXM744708; chebi:162318), C17H34N6O5, charge 0, SMILES NCCCC[C@H](NC(=O)[C@H](CCCCN)NC(=O)[C@@H](N)CCC(N)=O)C(=O)O

The same reaction in each source database:
- BiGG EX_glnlyslys_e (Exchange of GlnLysLys): Glutaminyl-Lysyl-Lysine [model boundary] = Glutaminyl-Lysyl-Lysine [extracellular]
